Relations of Homo sapiens HLX in Comparative Toxicogenomics Database, through Pathway Commons
Pathway Commons computed the links between genes from records about chemicals. Many just mean that two genes share a chemical or a treatment in the cited papers.

HLX has its expression controlled by INS [PMID 28628672]; PPARA [PMID 19710929]; TGFB1 [PMID 30165855].
HLX is affected by 17beta-estradiol [PMID 30165855]; 3-isobutyl-1-methyl-7H-xanthine [PMID 28628672]; 4,4'-sulfonyldiphenol [PMID 28628672]; 4-\{[(5,5,8,8-tetramethyl-5,6,7,8-tetrahydronaphthalen-2-yl)carbonyl]amino\}benzoic acid [PMID 16982809]; CGP 52608 [PMID 28238834]; Copper [PMID 31162603]; FR900359 [PMID 37730182]; N(alpha)-methyl-L-tryptophan [PMID 31054353]; N,N,N',N'-tetrakis(2-pyridylmethyl)ethylenediamine [PMID 12756304]; Rosiglitazone [PMID 16982809]; S-(1,2-dichlorovinyl)-L-cysteine [PMID 33725128]; aflatoxin B1 [PMID 21641981]; all-trans-retinoic acid [PMID 15498508]; amosite asbestos [PMID 29626692]; benzo[a]pyrene [PMID 27901495]; bisphenol A [PMID 28628672]; bisphenol F [PMID 28628672]; chelator [PMID 31162603]; cisplatin [PMID 27392435]; crocidolite asbestos [PMID 29626692]; cyclosporin A [PMID 27989131]; deoxynivalenol [PMID 31863870, 35307453]; dexamethasone [PMID 28628672]; diallyl trisulfide [PMID 34995734]; doxorubicin [PMID 29803840].
HLX is affected by entinostat [PMID 27188386]; fonofos [PMID 22847954]; indometacin [PMID 28628672]; iron dichloride [PMID 35984750]; methylisothiazolinone [PMID 31629900]; parathion [PMID 22847954]; pirinixic acid [PMID 19710929]; protein kinase inhibitor [PMID 28003376]; tamibarotene [PMID 15498508]; terbufos [PMID 22847954]; triclosan [PMID 30510588]; valproic acid [PMID 25979313, 29154799].
HLX is in a complex with RORA.